Pathway figure: Molecular Properties and Therapeutic Targeting of the EBV-Encoded Receptor BILF1
Paper: Molecular Properties and Therapeutic Targeting of the EBV-Encoded Receptor BILF1. Julius Maximilian Knerr, et al. Cancers (Basel). 2021 Aug;13(16):4079. PMC8392491, F3

Caption: Summary of GPCR activity of constitutively active GPCRs or following binding of an agonist to a receptor. Top, the classical G protein pathway. GTP for GDP exchange in the G protein α subunit results in dissociation and modulation of downstream effectors such as Gαi inhibition of adenylyl cyclase and Gβγ activation of ion channels. Bottom, arrestin-associated signaling via activated GPCRs. Phosphorylation of the cytosolic C-terminus by a G protein–coupled receptor kinase (GRK) leads to arrestin (Arr) recruitment and activation. This promotes receptor endocytosis via interactions with the clathrin adaptor protein 2 (AP2) complex and activation of extracellular signal-regulated kinase (ERK). Created with BioRender.com. Inspired by Weis et al. [] and Komolov et al. [].
